Paraoxon
Anopheles gambiae, Comparative Toxicogenomics Database, MeSH D010261

Interactions in context:
- Paraoxon binds to and results in decreased activity of ACE1 protein (PMID 19607916)
